Candidate Homo sapiens genes, from OCR of the figure and alias matching: CD4, BCR, CD40, BCL2
Candidate Mus musculus genes, from OCR of the figure and alias matching: Cd4, Bcr, Cd40, Bcl2

Caption: a. Proposed triple mode-of-action of PI3Kδ inhibition in CLL: (1) a cancer-cell intrinsic impact, with PI3Kδ dampening signalling by the BCR and a range of cytokines, chemokines, co-stimulatory molecules and adhesion receptors; (2) inhibition of stromal cells that support the leukaemic cells, such as myeloid-derived nurse-like cells, mesenchymal fibroblast-like cells and leukaemia-associated T-cells, and (3) a host anti-leukaemia adaptive immune response, as a consequence of dampening of Treg function upon PI3Kδ inhibition.b. Documented effects of PI3Kδ inhibition in FL: (1) a cancer-cell intrinsic impact, with PI3Kδ dampening signalling by the BCR, the CD40/CD40L pathway as well as restoration of FL cell dependence on the BCL2 anti-apoptotic protein, resulting in a predisposition to FL cell death and sensitivity to BLC2 inhibitors; (2) dampening of recruitment of T-follicular helper cells and Treg cells through downmodulation of the CCL22 chemokine; and downregulation of proteins involved in B–T-cell synapses, leading to an inefficient crosstalk between FL cells and T-follicular helper cells; (3) dampening of follicular dendritic cell-FL interactions related to angiogenesis, cell adhesion and transendothelial migration in FL patients that show a clinical response to PI3Kδ inhibition. (4) a host anti-leukaemia adaptive immune response, as a consequence of dampening of Treg function upon PI3Kδ inhibition. Such a PI3Kδ-inhibition induced immune response has to be formally documented in FL.c. Effect of PI3Kδ inhibition in solid tumours: (1) a cancer cell-intrinsic impact: some solid tumours (such as breast and melanoma) express high levels of PI3Kδ which may provide sensitivity to PI3Kδ inhibition. (2) dampening of the immuno-suppressive effects of MDSCs and macrophages, and dampening of cancer-stimulating fibroblasts and macrophages, and (3) preferential inhibition of Treg cells, allowing a CD8+ T-cell immune response to develop. The question marks in the figure indicate that the role of PI3Kδ in the indicated responses requires further validation, with inhibition of PI3Kγ likely to have a stronger suppressive impact on macrophages than inhibition of PI3Kδ, and blockade of PI3Kα and/or PI3Kβ having a stronger impact than PI3Kδ inhibition on fibroblasts.
Paper: PI3K inhibitors are finally coming of age. Bart Vanhaesebroeck, et al. Nat Rev Drug Discov. ;20(10):741-769. PMC9297732, F6
Pathway figure: Multi-pronged anti-cancer activity of PI3KD inhibition in cancer
